tiazofurin
Mus musculus, Comparative Toxicogenomics Database, MeSH C033706

Effects on cell and tissue processes:
- [Novobiocin co-treated with tiazofurin] results in decreased cell population proliferation, in Cell Line, Tumor (PMID 1739614)
